NRCAM
Organism: Gallus gallus

Ligands in cell-cell communication lists:
CNTN2 (Contactin-2): listed by ConnectomeDB2025; PMID 12139915, 1720120, 8641271
NCAN: listed by ConnectomeDB2025; inferred from the human pair; PMID 7513709
NFASC (Neurofascin): listed by ConnectomeDB2025; PMID 8922386, 9321706
SEMA6C: listed by ConnectomeDB2025; inferred from the human pair; PMID 22632726
SEMA6D: listed by ConnectomeDB2025; inferred from the human pair; PMID 22632726